Reaction: 5-methoxy-2-methyl-3-(all-trans-nonaprenyl)benzene-1,4-diol + S-adenosyl-L-homocysteine + H(+) = S-adenosyl-L-methionine + 2-methoxy-6-(all-trans-nonaprenyl)benzene-1,4-diol
Mass and charge balanced.

The same reaction in each source database:
- MetaCyc: S-adenosyl-L-methionine + 2-methoxy-6-all trans-nonaprenyl-1,4-benzoquinol => H+ + 6-methoxy-3-methyl-2-all-trans-nonaprenyl-1,4-benzoquinol + S-adenosyl-L-homocysteine
- Rhea: 2-methoxy-6-(all-trans-nonaprenyl)benzene-1,4-diol + S-adenosyl-L-methionine = 5-methoxy-2-methyl-3-(all-trans-nonaprenyl)benzene-1,4-diol + S-adenosyl-L-homocysteine + H(+)
- ModelSEED: S-Adenosyl-L-methionine + 2-methoxy-6-all trans-nonaprenyl-2-methoxy-1,4-benzoquinol = S-Adenosyl-homocysteine + H+ + 2-nonaprenyl-3-methyl-6-methoxy-1,4-benzoquinol

Names: RXN-9242.c; 2-methoxy-6-polyprenyl-1,4-benzoquinol methylase
EC numbers: 2.1.1.201 (2-methoxy-6-polyprenyl-1,4-benzoquinol methylase)
Source identifiers: MetaCyc RXN-9242, Rhea 44760, ModelSEED rxn22111
MetaNetX MNXR122735
